MNXR154085: 6-deoxy-6-sulfofructose-1-phosphate aldolase

Reaction: 6-deoxy-6-sulphofructose 1-phosphate = Sulpholactaldehyde + dihydroxyacetone phosphate
Not balanced or not checked.
Compounds:
- 6-deoxy-6-sulphofructose 1-phosphate (MNXM1094119; biggM:sfp)
- Sulpholactaldehyde (MNXM1094124; biggM:sla)
- dihydroxyacetone phosphate (MNXM77; chebi:57642), C3H5O6P, charge -2, SMILES O=C(CO)COP(=O)([O-])[O-]

The same reaction in each source database:
- BiGG 6D6SPA (6-deoxy-6-sulfofructose-1-phosphate aldolase): Dihydroxyacetone phosphate + Sulpholactaldehyde = 6-deoxy-6-sulphofructose 1-phosphate
